Thyroxine
Sparus aurata, Comparative Toxicogenomics Database, MeSH D013974

Thyroxine results in increased expression of mRNA:
- MLC2 (PMID 11551989)

Interactions in context:
- Thyroxine inhibits the reaction [Triiodothyronine binds to TTR protein] (PMID 17553549)
